Transport systems of one family in the Transporter Classification Database (Putative transport proteins).

Uncharacterized protein of 366 aas and 10 TMSs
Example: UP of Lentzea waywayandensis
Protein: WP_093601666.1 - hypothetical protein - Lentzea waywayandensis - 10 TMS

Uncharacterized protein of 400 aas and 10 TMSs.
Example: UP of Ohtaekwangia koreensis
Protein: WP_079685589.1 - hypothetical protein - Ohtaekwangia koreensis - 10 TMS

Uncharacterized protein of 472 aas and 12 TMSs ( 11 + 1).
Example: UP of Mycobacterium chimaera
Protein: WP_101930907.1 - hypothetical protein - Mycobacterium chimaera - 11 TMS

Uncharacterized protein of 632 aas and 13 TMSs.
Example: UP of Nitriliruptor alkaliphilus
Protein: WP_052665053.1 - hypothetical protein - Nitriliruptor alkaliphilus - 11 TMS

Uncharacterized protein of 333 aas and 10 TMSs.
Example: UP of Candidatus Nitrosomarinus catalina
Protein: WP_086908388.1 - hypothetical protein - Candidatus Nitrosomarinus catalina - 9 TMS

Uncharacterized protein of 661 aas and 15 TMSs.
Example: UP of Thermoleophilum album
Protein: WP_093117683.1 - hypothetical protein - Thermoleophilum album - 15 TMS

Uncharacterized protein of 349 aas and 10 TMSs
Example: UP of Deinococcus ficus
Protein: WP_027462473.1 - hypothetical protein - Deinococcus ficus - 10 TMS

Uncharacterized protein of 375 aas and 11 TMSs
Example: UP of Candidatus Doudnabacteria bacterium
Protein: OGF02869.1 - hypothetical protein A3H14_00205 - Candidatus Doudnabacteria bacterium RIFCSPLOWO2_12_FULL_49_8 - 11 TMS

Name of this entry: The Uncharacterized Archaeal/Bacterial Protein-11 (UABP11) Family (TC 9.B.264).